Organism: Lawsonia intracellularis PHE/MN1-00
Source: RegPrecise 3
Regulator type: Transcription factor
Regulation mode: repressor
Size: 4 genes in 1 operons
Method: comparative genomics reconstruction; positions are relative to the first gene's start codon

Regulated operons:
- LI0864-nikM-nikQ-nikO. Sites: GTATCAT-(13)-GTATTAC at -98 (score 6.5); ATGATAT-(13)-GTTACAC at -68 (score 5.5). Genes: LI0864: hypothetical protein; nikM (LI0863): Substrate-specific component NikM of nickel ECF transporter; nikQ (LI0862): Transmembrane component NikQ of energizing module of nickel ECF transporter; nikO (LI0861): ATPase component NikO of energizing module of nickel ECF transporter.

Regulon: NikR regulon
Biological process: Nickel homeostasis
Effector: Nickel ion, (Ni2+)
Regulator family: NikR
Regulator locus tag: LI1090
Regulog: NikR - Desulfovibrionales
